Partial representation of the metabolic pathway for terpenoid biosynthesis (Kegg map 00900)
Comparative 454 pyrosequencing of transcripts from two olive genotypes during fruit development. Fiammetta Alagna, et al. BMC Genomics. 2009;10:399-399. PMC2748093, Figure 7

Partial representation of the metabolic pathway for terpenoid biosynthesis (Kegg map 00900). TCs more expressed at 45 DAF are boxed green, while those more expressed at 135 DAF are boxed purple. In black boxes are those TCs expressed at all fruit ripening stages and in both genotypes. Genotype-specific TCs more expressed at 45 DAF, more expressed at 135 DAF and with unchanged expression are included in green, purple and black circles, respectively, and reported with C (Coratina) and T (Tendellone) when they are exclusively present in one of the two cultivars.
